# PPP4C-PPP4R2-PPP4R3B protein phosphatase 4 complex
Organism: Mus musculus
Complex Portal accession: CPX-164
Also called: PPP4C-PPP4R2-PPP4R3B PP4 complex

PP2A-type phosphatase implicated in a variety of critical biological processes. Specifically dephosphorylates ATR-mediated gamma-H2AX generated during DNA replication.

Gene Ontology: protein phosphatase 4 complex (GO:0030289); chromatin (GO:0000785); regulation of double-strand break repair (GO:2000779); phosphoprotein phosphatase activity (GO:0004721); manganese ion binding (GO:0030145)

Components:
1. Ppp4c (Serine/threonine-protein phosphatase 4 catalytic subunit, UniProt P97470)
2. Ppp4r2 (Serine/threonine-protein phosphatase 4 regulatory subunit 2, UniProt Q0VGB7)
3. Ppp4r3b (Serine/threonine-protein phosphatase 4 regulatory subunit 3B, UniProt Q922R5)

EC: 3.1.3.16
Rhea reactions: RHEA:20629, RHEA:47004
Evidence: biological system reconstruction evidence based on orthology evidence used in manual assertion (ECO:0005544)